Kinetic measurements of one enzymatic reaction
Homo sapiens: polyamine oxidase (propane-1,3-diamine-forming) (EC 1.5.3.14), PAOX (Q6QHF9). Source: Metabolic stability of alpha-methylated polyamine derivatives and their use as substitutes for the natural polyamines (PMID 15611107).
  - forward direction; tissue liver; recombinant; pH 9.5, 37 °C; Vmax 9.833e-05 mol s^-1 g^-1, concentration(N1-Acetylspermidine) 1e-05 to 0.001 M, Km(N1-Acetylspermidine) 1.4e-05 M
  - forward direction; tissue liver; recombinant; pH 9.5, 37 °C; concentration(N1-Acetylspermidine) 1e-05 to 0.001 M, Vmax 6.667e-05 mol s^-1 g^-1, Km(N1-Acetylspermidine) 2.8e-05 M

Reaction: H2O + O2 + N1-Acetylspermidine <-> H2O2 + 4-Aminobutanal + N-Acetyl-1,3-diaminopropane (SABIO-RK)